MNXR201410: reaction in the MetaNetX namespace

Reaction: N-methyldopaminechrome = 5,6-dihydroxyindole-N-methyl
Mass and charge balanced.

The same reaction in each source database:
- Rhea 70203: N-methyldopaminechrome = 5,6-dihydroxyindole-N-methyl
